A KEGG ortholog group

Reactions catalysed
* Cytosine + H2O <=> Uracil + Ammonia (R00974)
* 5-Methylcytosine + H2O <=> Thymine + Ammonia (R01411)
* Creatinine + H2O <=> N-Methylhydantoin + Ammonia (R02922)

Pathways
* Pyrimidine metabolism (map00240)
* Arginine and proline metabolism (map00330)
* Metabolic pathways (map01100)
* Nucleotide metabolism (map01232)

Functional classification
* Enzymes > 3. Hydrolases > 3.5  Acting on carbon-nitrogen bonds, other than peptide bonds > 3.5.4  In cyclic amidines > 3.5.4.1  cytosine deaminase
* Enzymes > 3. Hydrolases > 3.5  Acting on carbon-nitrogen bonds, other than peptide bonds > 3.5.4  In cyclic amidines > 3.5.4.21  creatinine deaminase

The ortholog described above: cytosine/creatinine deaminase
KEGG ortholog K01485
Symbol: codA
EC: 3.5.4.1, 3.5.4.21

Genes in model organisms
* Escherichia coli K-12 MG1655: codA
* Pseudomonas aeruginosa PAO1: codA
* Synechocystis sp. PCC 6803: codA

Cross-references
* COG: COG0402
* GO: 0004131 0047790

References
* Danielsen S et al. Characterization of the Escherichia coli codBA operon encoding cytosine permease and cytosine deaminase. Mol Microbiol 6:1335-44 (1992) PMID:1640834
* Bendt AK et al. Utilization of creatinine as an alternative nitrogen source in Corynebacterium glutamicum. Arch Microbiol 181:443-50 (2004) doi:10.1007/s00203-004-0679-z
